25-substituted-cholesterol (cpd38223) in ModelSEED biochemistry

formula C26H43OR, charge 0; SMILES *C(C)CCC[C@@H](C)[C@H]1CC[C@H]2[C@@H]3CC=C4C[C@@H](O)CC[C@]4(C)[C@H]3CC[C@]12C

ChEBI 142575

Formed in:
- H2O + 25-substituted-cholesteryl beta-D-glucoside <=> D-Glucose + 25-substituted-cholesterol (rxn54444)
Consumed in:
- 25-substituted-cholesterol + beta-D-glucosyl-(1<->1')-N-hexadecanoylsphing-4-enine <=> sphing-4-enine-16-ceramide + 25-substituted-cholesteryl beta-D-glucoside (rxn54443)